One subsystem of Casini2022 - Methanothermobacter marburgensis Marburg (BioModels MODEL2211290003), a genome-scale metabolic model of Methanothermobacter marburgensis str. Marburg: 1 reaction.

1. fake udp-deoxyglycosyl biosynthesis
   2-deoxy-D-glucose, 2-deoxyglucose + UTP, Uridine 5'-triphosphate, Uridine triphosphate ⇌ Phosphate + UDP-2-deoxy-D-glucose + Intracellular proton, H+_c  (cytosol)

Subsystem: Lipid Biosynthesis (Glycolipid), Pseudo reaction